Enzyme: ABC-type sulfate transporter
EC 7.3.2.3
Class: Translocases > Catalysing the translocation of inorganic anions and their chelates > Linked to the hydrolysis of a nucleoside triphosphate
Systematic name: ATP phosphohydrolase (ABC-type, sulfate-importing)
Also called: sulfate ABC transporter; sulfate-transporting ATPase (ambiguous)

## Reaction
  ATP + H2O + sulfate-[sulfate-binding protein][side 1] = ADP + phosphate + sulfate[side 2] + [sulfate-binding protein][side 1]

## Substrates
  ATP; H2O; sulfate-[sulfate-binding protein][side 1]

## Products
  ADP; phosphate; sulfate[side 2]; [sulfate-binding protein][side 1]

## Pathways
  Sulfur metabolism (map00920)

## Comment
  An ATP-binding cassette (ABC) type transporter, characterized by the presence of two similar ATP-binding domains/proteins and two integral membrane domains/proteins. The enzyme from Escherichia coli can interact with either of two periplasmic binding proteins and mediates the high affinity uptake of sulfate and thiosulfate. May also be involved in the uptake of selenite, selenate and possibly molybdate. Does not undergo phosphorylation during the transport.

## Orthologs
  sulfate/thiosulfate transport system ATP-binding protein (cysA, K02045): E. coli cysA

## History
  EC 7.3.2.3 created 2000 as EC 3.6.3.25, transferred 2018 to EC 7.3.2.3

## References
  Sirko A et al. Sulfate and thiosulfate transport in Escherichia coli K-12: evidence for a functional overlapping of sulfate- and thiosulfate-binding proteins. J Bacteriol 177:4134-6 (1995) PMID:7608089
  Kuan G et al. Phylogenetic analyses of the ATP-binding constituents of bacterial extracytoplasmic receptor-dependent ABC-type nutrient uptake permeases. Res Microbiol 146:271-8 (1995) PMID:7569321
  Saier MH Jr. Molecular phylogeny as a basis for the classification of transport proteins from bacteria, archaea and eukarya. Adv Microb Physiol 40:81-136 (1998) PMID:9889977
